Istamycin AO
KEGG compound C17982

Properties
* Formula: C13H27N3O7
* Exact mass: 337.1849
* Mol weight: 337.3694

Cross-references
* PubChem: 96024202
* ChEBI: 81433
